G alpha s GDP-GTP exchange signaling ( GPCR Dopamine D1like receptor signaling pathway )
Source: INOH, through Pathway Commons. Organism: Homo sapiens.
Genes (6): DRD1, DRD5, GNAS, GNB3, GNB5, GNGT2
The pairs below are inferred automatically from reactions and complexes. Any citations are for those, not for the pair itself. Where INOH names a whole class, such as kinases, every member is listed, tested or not.

Relations between its molecules:
Found in complexes with one another: DRD1, GNAS, GNB3, GNGT2 [PMID 14734786, 25733868].
Found in complexes with one another: DRD5, GNAS, GNB5, GNGT2 [PMID 14734786, 25733868].
Found in complexes with one another: DRD1, GNB5 [PMID 14734786].
Found in complexes with one another: DRD5, GNB3 [PMID 14734786].